# phenol-soluble modulin alpha 3
KEGG ortholog K20336
Symbol: psmA3

Pathways
Quorum sensing (map02024)

References
Laabei M et al. Investigating the lytic activity and structural properties of Staphylococcus aureus phenol soluble modulin (PSM) peptide toxins. Biochim Biophys Acta 1838:3153-61 (2014) PMID:25194683
